Enzyme class EC 2.6.3.-: Transferases > Transferring nitrogenous groups > Oximinotransferases

Members:

- EC 2.6.3.1: oximinotransferase. 2-(hydroxyimino)propanoate + acetone = acetone oxime + pyruvate
